superpathway of (Kdo)2-lipid A biosynthesis

Organism: Escherichia coli K-12 MG1655
Source: EcoCyc 27.1

Identifier: KDO-NAGLIPASYN-PWY
Pathway class: Fatty Acids and Lipids Biosynthesis; Lipopolysaccharide Biosynthesis
Sub-pathways: CMP-3-deoxy-D-manno-octulosonate biosynthesis; lipid IVA biosynthesis (E. coli); Kdo transfer to lipid IVA (E. coli)

Summary:
Lipid A is the hydrophobic anchor of the outer membrane lipopolysaccharide. Free lipid A does not exist as such in cells. It is normally found glycosylated with two KDO (3-deoxy-D-manno-octulosonic acid) residues and acylated with laurate and myristate residues. 

However if cells are subjected to cold shock or grown at low temperatures the laurate residue is replaced by palmitoleate. Myristate is subsequently added, resulting in a distinct cold adapted form of KDO2-lipid A. [PMID 8662613, 2203778, 9099672, 10092655]

A PagP homodimer can catalyze palmitate transfer from a phospholipid (sn-1 position) to lipid A or to a lipid A precursor (N-linked hydroxymyristate on the proximal unit) [PMID 11013210]. The catalytic site localizes to the exterior of the outer membrane, indicating that enzyme activity may require outer membrane problems that result in mislocalization of palmitate-donor phospholipids from the interior face to the exterior face of the outer membrane [PMID 12357033].

Steps:
[lipid IVA biosynthesis (E. coli)]
1. an (3R)-3-hydroxymyristoyl-[acp] + UDP-N-acetyl-α-D-glucosamine => UDP-3-O-[(3R)-3-hydroxymyristoyl]-N-acetyl-α-D-glucosamine + a holo-[acyl-carrier protein] (EC 2.3.1.129; UDPNACETYLGLUCOSAMACYLTRANS-RXN)
   enzyme: acyl-[acyl-carrier-protein]—UDP-N-acetylglucosamine O-acyltransferase, encoded by lpxA (b0181); inhibited by an ubiquinone + succinate [in] <=> an ubiquinol + fumarate [in]; Km UDP-N-acetyl-α-D-glucosamine 99 µM; evidence: experimental, PMID 8366124
2. UDP-3-O-[(3R)-3-hydroxymyristoyl]-N-acetyl-α-D-glucosamine + H2O => UDP-3-O-(3-hydroxymyristoyl)-α-D-glucosamine + acetate (EC 3.5.1.108; UDPACYLGLCNACDEACETYL-RXN)
   enzyme: UDP-3-O-acyl-N-acetylglucosamine deacetylase, encoded by lpxC (b0096); inhibited by dipicolinate, Zn2+, EDTA, N-ethylmaleimide; Km UDP-3-O-[(3R)-3-hydroxymyristoyl]-N-acetyl-α-D-glucosamine 2.1 µM; evidence: experimental, PMID 8530464, 10026271, 3288280
3. an (3R)-3-hydroxymyristoyl-[acp] + UDP-3-O-(3-hydroxymyristoyl)-α-D-glucosamine => UDP-2-N,3-O-bis[(3R)-3-hydroxytetradecanoyl]-α-D-glucosamine + a holo-[acyl-carrier protein] + H+ (EC 2.3.1.191; UDPHYDROXYMYRGLUCOSAMNACETYLTRANS-RXN)
   enzyme: UDP-3-O-(3-hydroxymyristoyl)glucosamine N-acyltransferase, encoded by lpxD (b0179); inhibited by a holo-[acyl-carrier protein], Ca2+, Mg2+; Km an (3R)-3-hydroxymyristoyl-[acp] 12 µM, UDP-3-O-(3-hydroxymyristoyl)-α-D-glucosamine 4 µM, an (3R)-3-hydroxymyristoyl-[acp] 3.2 µM, UDP-3-O-(3-hydroxymyristoyl)-α-D-glucosamine 2.5 µM, UDP-3-O-(3-hydroxymyristoyl)-α-D-glucosamine 1.3 µM, an (3R)-3-hydroxymyristoyl-[acp] 1.9 µM; kcat UDP-3-O-(3-hydroxymyristoyl)-α-D-glucosamine 3 /s, UDP-3-O-(3-hydroxymyristoyl)-α-D-glucosamine 23 /s; evidence: experimental, PMID 3905795, 8366125, 18422345, 22381368
4. H2O + UDP-2-N,3-O-bis[(3R)-3-hydroxytetradecanoyl]-α-D-glucosamine => 2 H+ + 2,3-bis[(3R)-3-hydroxymyristoyl]-α-D-glucosaminyl 1-phosphate + UMP (EC 3.6.1.54; LIPIDXSYNTHESIS-RXN)
   enzyme: UDP-2,3-diacylglucosamine diphosphatase, encoded by lpxH (b0524); cofactors: Mn2+; inhibited by 1-(5-((4-(3-(trifluoromethyl) phenyl)piperazin-1-yl) sulfonyl) indolin-1-yl) ethan-1-one; Km UDP-2-N,3-O-bis[(3R)-3-hydroxytetradecanoyl]-α-D-glucosamine 61.7 µM; evidence: experimental, PMID 12000770, 29626094
5. 2,3-bis[(3R)-3-hydroxymyristoyl]-α-D-glucosaminyl 1-phosphate + UDP-2-N,3-O-bis[(3R)-3-hydroxytetradecanoyl]-α-D-glucosamine => H+ + lipid A disaccharide + UDP (EC 2.4.1.182; LIPIDADISACCHARIDESYNTH-RXN)
   enzyme: lipid A disaccharide synthase, encoded by lpxB (b0182); Km UDP-2-N,3-O-bis[(3R)-3-hydroxytetradecanoyl]-α-D-glucosamine 287 µM, UDP-2-N,3-O-bis[(3R)-3-hydroxytetradecanoyl]-α-D-glucosamine 114 µM, 2,3-bis[(3R)-3-hydroxymyristoyl]-α-D-glucosaminyl 1-phosphate 266 µM, 2,3-bis[(3R)-3-hydroxymyristoyl]-α-D-glucosaminyl 1-phosphate 381 µM; evidence: experimental, PMID 6345522, 3049593, 19883124, 6370995, 3531165
6. lipid A disaccharide + ATP => H+ + lipid IVA + ADP (EC 2.7.1.130; TETRAACYLDISACC4KIN-RXN)
   enzyme: tetraacyldisaccharide 4'-kinase, encoded by lpxK (b0915); cofactors: Mg2+; activated by a cardiolipin; evidence: experimental, PMID 9268317, 9575203, 3027079
[CMP-3-deoxy-D-manno-octulosonate biosynthesis]
7. D-ribulose 5-phosphate <=> aldehydo-D-arabinose 5-phosphate (EC 5.3.1.13; DARAB5PISOM-RXN)
   enzyme: D-arabinose 5-phosphate isomerase, encoded by kdsD (b3197); inhibited by Cd2+, Hg2+, Zn2+, phosphate, p-chloromercuribenzoate; Km D-ribulose 5-phosphate 350 µM, aldehydo-D-arabinose 5-phosphate 610 µM; kcat aldehydo-D-arabinose 5-phosphate 157 /s, D-ribulose 5-phosphate 255 /s; evidence: experimental, PMID 12805358, 19664604, 20039350. Note: The Keq, as determined by the endpoint assay, is 0.50 [PMID 12805358]. The thermodynamic equilibrium was measured at A5P/Ru5P, 7:3 [PMID 20039350].  D-arabinose 5-phosphate isomerase was first purified from E. coli B [PMID 5332197].
   enzyme: D-arabinose 5-phosphate isomerase, encoded by gutQ (b2708); inhibited by Zn2+; Km aldehydo-D-arabinose 5-phosphate 1200 µM, D-ribulose 5-phosphate 640 µM; kcat aldehydo-D-arabinose 5-phosphate 218 /s, D-ribulose 5-phosphate 242 /s; evidence: experimental, PMID 16199563
8. aldehydo-D-arabinose 5-phosphate <=> D-arabinofuranose 5-phosphate (RXN-16804; spontaneous)
9. D-arabinofuranose 5-phosphate + H2O + phosphoenolpyruvate => 3-deoxy-D-manno-octulosonate 8-phosphate + phosphate (EC 2.5.1.55; KDO-8PSYNTH-RXN)
   enzyme: 3-deoxy-D-manno-octulosonate 8-phosphate synthase, encoded by kdsA (b1215); inhibited by Cu2+, Hg2+, phosphate (noncompetitive), 3-deoxy-D-manno-octulosonate 8-phosphate (competitive), diethylpyrocarbonate, Cd2+, Zn2+, D-ribose 5-phosphate (competitive); Km 2-deoxy-D-ribose-5-phosphate 50 µM, D-arabinofuranose 5-phosphate 7.73 µM, D-arabinofuranose 5-phosphate 19 µM, D-arabinofuranose 5-phosphate 20 µM, phosphoenolpyruvate 4.43 µM, phosphoenolpyruvate 6 µM, D-arabinofuranose 5-phosphate 9.1 µM, phosphoenolpyruvate 6.5 µM; kcat 2-deoxy-D-ribose-5-phosphate 0.12 /s, D-arabinofuranose 5-phosphate 6.8 /s, phosphoenolpyruvate 5.31 /s, phosphoenolpyruvate 6.1 /s; evidence: experimental, PMID 8223657, 8241128, 7775423, 8688430, 9819231, 10572007, 12718525, 15882071, 15979047, 11904225, 15308670. Note: Initial purification and characterization of the enzyme was from E. coli B [PMID 6988389, 1521535] and an unnamed E. coli strain [PMID 2904815].  Enzymatic activity is competitively inhibited by the product, 3-deoxy-D-manno-octulosonate 8-phosphate (KDO8P) with a Ki of 590 µM [PMID 8223657].
10. 3-deoxy-D-manno-octulosonate 8-phosphate + H2O => 3-deoxy-α-D-manno-octulosonate + phosphate (EC 3.1.3.45; KDO-8PPHOSPHAT-RXN)
   enzyme: 3-deoxy-D-manno-octulosonate 8-phosphate phosphatase, encoded by kdsC (b3198); cofactors: Mg2+; activated by Co2+; inhibited by Hg2+, EDTA, Cu2+, Cd2+, Ca2+, chloride; Km 3-deoxy-D-manno-octulosonate 8-phosphate 71.5 µM, 3-deoxy-D-manno-octulosonate 8-phosphate 91 µM, 3-deoxy-D-manno-octulosonate 8-phosphate 75 µM; kcat 3-deoxy-D-manno-octulosonate 8-phosphate 456 /s, 3-deoxy-D-manno-octulosonate 8-phosphate 175 /s; evidence: computational, PMID 21669179, 12639950. Note: The enzyme described here was purified from E. coli B [PMID 6246070, 12639950]. The protein sequence is 99% identical to that of K-12 MG1655. The enzyme used in [PMID 19726684] appears to be from a pathogenic E. coli strain.
11. 3-deoxy-α-D-manno-octulosonate + CTP => CMP-3-deoxy-β-D-manno-octulosonate + diphosphate (EC 2.7.7.38; CPM-KDOSYNTH-RXN)
   enzyme: 3-deoxy-manno-octulosonate cytidylyltransferase, encoded by kdsB (b0918); cofactors: Mg2+; inhibited by 2β-deoxy Kdo (competitive), CMP (competitive); Km 3-deoxy-α-D-manno-octulosonate 280 µM, 3-deoxy-α-D-manno-octulosonate 290 µM, 3-deoxy-α-D-manno-octulosonate 390 µM, 3-deoxy-α-D-manno-octulosonate 520 µM, 3-deoxy-α-D-manno-octulosonate 800 µM, 3-deoxy-α-D-manno-octulosonate 2000 µM, CTP 200 µM, CTP 220 µM, CTP 330 µM, CTP 590 µM, CTP 2500 µM, 3-deoxy-α-D-manno-octulosonate 97.9 µM, CTP 4.8 µM; kcat 3-deoxy-α-D-manno-octulosonate 12.5 /s, 3-deoxy-α-D-manno-octulosonate 21.9 /s; evidence: experimental, PMID 2989246, 2997221, 3031027, 19815542, 21669179. Note: The enzyme was first purified from E. coli O111-B4 [PMID 5330266] and E. coli B [PMID 6259128].  2β-deoxy KDO is a competitive inhibitor with respect to KDO with a Ki of 2.03 µM and is a non-competitive inhibitor with respect to CTP [PMID 19815542].
[Kdo transfer to lipid IVA (E. coli)]
12. CMP-3-deoxy-β-D-manno-octulosonate + lipid IVA => H+ + α-Kdo-(2→6)-lipid IVA + CMP (EC 2.4.99.12; KDOTRANS-RXN)
   enzyme: 3-deoxy-D-manno-octulosonic acid transferase, encoded by waaA (b3633); inhibited by polymyxin B1, α-D-Kdo-(2→4)-α-D-Kdo-(2→6)-lipid A, α-Kdo-(2->4)-α-Kdo-(2->6)-lipid IVA, synthetic E. coli lipid A, lipid IVB, lipid A disaccharide, R. sphaeroides lipid A; evidence: experimental
13. α-Kdo-(2→6)-lipid IVA + CMP-3-deoxy-β-D-manno-octulosonate => H+ + α-Kdo-(2->4)-α-Kdo-(2->6)-lipid IVA + CMP (EC 2.4.99.13; KDOTRANS2-RXN)
   enzyme: KDO transferase, encoded by waaA (b3633); inhibited by tetraacyldisaccharide 4-phosphate, α-D-Kdo-(2→4)-α-D-Kdo-(2→6)-lipid A, lipid A disaccharide, R. sphaeroides lipid A, lipid IVB, polymyxin B1, α-Kdo-(2->4)-α-Kdo-(2->6)-lipid IVA, synthetic E. coli lipid A; Km CMP-3-deoxy-β-D-manno-octulosonate 88 µM, α-Kdo-(2→6)-lipid IVA 52 µM; evidence: experimental, PMID 1577828, 2651435
14. a palmitoleoyl-[acp] + α-Kdo-(2->4)-α-Kdo-(2->6)-lipid IVA => Kdo2-(palmitoleoyl)-lipid IVA + a holo-[acyl-carrier protein] (EC 2.3.1.242; PALMITOTRANS-RXN)
   enzyme: palmitoleoyl acyltransferase, encoded by lpxP (b2378); evidence: experimental, PMID 10092655, 11830594
15. a myristoyl-[acp] + Kdo2-(palmitoleoyl)-lipid IVA => (Kdo)2-lipid A, cold adapted + a holo-[acyl-carrier protein] (EC 2.3.1.243; MYRPALMTRAN-RXN)
   enzyme: myristoyl-acyl carrier protein-dependent acyltransferase, encoded by lpxM (b1855)
16. a dodecanoyl-[acp] + α-Kdo-(2->4)-α-Kdo-(2->6)-lipid IVA => α-Kdo-(2->4)-α-Kdo-(2->6)-(lauroyl)-lipid IVA + a holo-[acyl-carrier protein] (EC 2.3.1.241; LAUROYLACYLTRAN-RXN)
   enzyme: lauroyl acyltransferase, encoded by lpxL (b1054); inhibited by lauroyl-CoA; Km α-Kdo-(2->4)-α-Kdo-(2->6)-lipid IVA 15 µM, a dodecanoyl-[acp] 7 µM; evidence: experimental, PMID 18656959
   follows step 13
17. a myristoyl-[acp] + α-Kdo-(2->4)-α-Kdo-(2->6)-(lauroyl)-lipid IVA => α-D-Kdo-(2→4)-α-D-Kdo-(2→6)-lipid A + a holo-[acyl-carrier protein] (EC 2.3.1.243; MYRISTOYLACYLTRAN-RXN)
   enzyme: myristoyl-acyl carrier protein-dependent acyltransferase, encoded by lpxM (b1855); evidence: experimental, PMID 9099672

Genes (16): lpxA, lpxC, lpxD, lpxH, lpxB, lpxK, kdsD, gutQ, kdsA, kdsC, kdsB, waaA, lpxP, lpxM, lpxL, acpP
